From Spikers To Bursters Via Heterogeneity (CellML model, repository biosimulations/biosimulations-physiome)

Publication: PMID 11276531

This model integrates in OpenCell to produce an oscillating output but this output has not been checked against the publication.
ValidateCellML confirms this model as valid CellML but detects unit inconsistencies. We have checked this model and the unit inconsistency appears to be inherent in the publication. Attempting to balance the units by changing the units of tau from milliseconds to picofarads results in a broken simulation output.
When exposed to a threshold concentration of glucose, pancreatic beta-cells exhibit a complicated pattern of electrical activity. Bursts of action potential spikes (the "active" phase) are observed, separated by a "silent" phase of membrane repolarisation. At even higher glucose concentrations, continuous action potentials are seen. This electrical activity has two important physiological correlates: increased cytosolic Ca2+ concentration ([Ca2+]i) and increased rate of insulin secretion during the active phase. It is generally accepted that the rise in [Ca2+]i plays a major role in insulin secretion and that the action potential spikes during a burst are responsible for the rise in [Ca2+]i.
Normal bursting patterns are only observed when the beta-cells act synchronously, as they do in vivo, in electrically coupled organs called the islets of Langerhans. Isolated spiking cells, incapable of bursting by themselves, may generate islet-like bursting rhythms when coupled. There are three alternative hypotheses to explain why single cells and islets are different. One of these emphasises heterogeneity: single cell properties are variable, and individual cells may fall outside the narrow parameter regime required for bursting. By contrast, in coupled populations, cells with an excess of current can be balanced by cells with too little, and the population is more likely to achieve bursting. A second hypothesis focuses on noise from stochastic channel fluctuations in individual cells preventing bursting by causing premature transitions between active and silent phases. However, in large populations, fluctuations are buffered, allowing the underlying burst dynamics to be dominant. A third alternative discusses the paracrine effects of glucagon secreted by alpha-cells in the islet, on beta-cells.
In their 2001 paper, Gerda De Vries and Arthur Sherman contrast the first two hypotheses. They introduce a mathematical model for bursting in pancreatic beta-cells, which is a simplified version of the biophysically based, earlier model by Sherman and Rinzel (1992). This model describes three ionic currents (see below): a fast voltage-activated calcium current, ICa; a delayed rectifier potassium current, IK; and a very slow inhibitory potassium current, Is. The calcium and delayed rectifier potassium currents are responsible for generating action potentials. The slow potassium current plays no essential role in the individual cells but heterogeneity among the cells is generated by varying the value of the parameter beta. Parameter values were chosen such that the individual cells are incapable of bursting. De Vries and Sherman use their model to show bifurcation in a two-cell system, and they extrapolate this for larger clusters of coupled cells.
The complete original paper reference is cited below:
From Spikers to Bursters Via Coupling: Help From Heterogeneity, Gerda De Vries and Arthur Sherman, 2001, Bulletin of Mathematical Biology , 63, 371-391. PubMed ID: 11276531
The raw CellML description of the model can be downloaded in various formats as described in

Component membrane
  values: tau = 20 millisecond
  d(V)/dtime = (-(i_Ca + i_K + i_s)) / tau
Component calcium_current
  values: g_Ca = 3.6 nanoS, V_Ca = 25 millivolt
  i_Ca = g_Ca * m_infinity * (V - V_Ca)
Component calcium_current_m_gate
  values: V_m = -20 millivolt, theta_m = 12 millivolt
  m_infinity = 1 / (1 + exp((V_m - V) / theta_m))
Component potassium_current
  values: V_K = -75 millivolt, g_K = 10 nanoS
  i_K = g_K * n * (V - V_K)
Component potassium_current_n_gate
  values: V_n = -16 millivolt, theta_n = 5.6 millivolt, lamda = 0.8
  d(n)/dtime = lamda * (n_infinity - n) / tau
  n_infinity = 1 / (1 + exp((V_n - V) / theta_n))
Component slow_current
  values: g_s = 4 nanoS
  i_s = g_s * s * (V - V_K)
Component slow_current_s_gate
  values: V_s = -38 millivolt, theta_s = 10 millivolt, beta = 0, tau_s = 35000 millisecond
  d(s)/dtime = (s_infinity - s + beta) / tau_s
  s_infinity = 1 / (1 + exp((V_s - V) / theta_s))